Overview of the biosynthetic pathway for Beta-carotene production
CrEdit: CRISPR mediated multi-loci gene integration in Saccharomyces cerevisiae. Carlotta Ronda, et al. Microb Cell Fact. 2015;14:97. PMC4492099, F2

Overview of the biosynthetic pathway for β-carotene production. The carotenoid biosynthetic pathway can be reconstructed in S. cerevisiae by overexpression of the native GGPP synthase encoded by BTS1, and co-overexpression of the non-native bifunctional phytoene synthase/lycopene cyclase encoded by crtYB, and phytoene desaturase encoded by crtI of X. dendrorhous. HMG1 encodes the major HMG-CoA reductase activity in S. cerevisiae. ERG9 encodes a farnesyl-diphosphate farnesyl transferase (squalene synthase) that acts in the sterol biosynthesis pathway. IPP isopentenyl diphosphate, DMAP dimethylallyl diphosphate, GPP geranyl diphosphate, FPP farnesyl diphosphate, GGPP geranylgeranyl diphosphate.
